FBXW11: pathway-derived functional interactions
Reactome functional interaction network. Organism: Homo sapiens.

- FBXW11 acts on [activation] GLI3, KDR, VEGFA.
- FBXW11 acts on [catalysis, same complex, shared input] NFKB1, NFKBIA, RELA, UBE2A.
- FBXW11 acts on [catalysis, shared input] UBA3, UBE2D1, UBE2D2.
- FBXW11 acts on and is acted on by [catalysis, same complex, shared input] CCDC22, COMMD1, CUL1, DCUN1D3, RBX1, RPS27A, SKP1, UBA52, UBB, UBC.
- FBXW11 acts on and is acted on by [catalysis, shared input] BTRC, CCNF, DTX3L, FBXL12, FBXL13, FBXL14, FBXL15, FBXL16, FBXL18, FBXL19, FBXL20, FBXL21P, FBXL22, FBXL3, FBXL4, FBXL5, FBXL7, FBXL8, FBXO10, FBXO11, FBXO15, FBXO17, FBXO2, FBXO21, FBXO22, FBXO27, FBXO30, FBXO31, FBXO32, FBXO4, FBXO40, FBXO41, FBXO44, FBXO6, FBXO7, FBXO9, FBXW10, FBXW12, FBXW2, FBXW4, FBXW5, FBXW7, FBXW8, FBXW9, HECTD2, HERC5, HERC6, HUWE1, LMO7, LONRF1, MIB2, MYLIP, NEDD4L, RBBP6, RBCK1, RLIM, RNF114, RNF115, RNF144B, RNF19A, RNF19B, RNF213, RNF217, SIAH1, SIAH2, SKP2, SMURF2, SPSB1, TRIM21, TRIM36, TRIM69, TRIP12, UBR2, UNKL, WSB1, ZNRF1, ZNRF2.
- FBXW11 is acted on by [activation] APH1A, APH1B, NCSTN, PSEN1, PSENEN.
- FBXW11 is acted on by [catalysis, inhibition, same complex, shared input] DCUN1D1, NEDD8, UBE2M.
- FBXW11 is acted on by [catalysis] COPS2, COPS3, COPS4, COPS5, COPS6, COPS7A, COPS7B, COPS8, GPS1.
- FBXW11 is functionally linked, without direction, to [same complex, shared input] APC, APC2, AXIN1, BORA, CAND1, CHUK, CSNK1A1, CSNK1D, CSNK1E, CSNK1G2, CSNK1G3, CTNNB1, GSK3B, MAP3K14, MAP3K8, NFKB2, NFKBIB, NFKBIE, PER1, PER2, PPP2CB, PPP2R5A, PPP2R5B, PPP2R5C, PPP2R5D, PPP2R5E, REL, RELB, TNIP2.